psetha_BS (cpd29688) in ModelSEED biochemistry

BiGG pe_EC, pe_HP, pe_SA

Formed in:
- CDPethanolamine + 12dgr_BS <=> CMP + H+ + psetha_BS (rxn30109)
- H+ + ps_BS <=> CO2 + psetha_BS (rxn30191)
- H+ + 0.01 ps_BS <=> CO2 + 0.01 psetha_BS (rxn30425)
Consumed in:
- S-Adenosyl-L-methionine + psetha_BS <=> S-Adenosyl-homocysteine + H+ + Phosphatidyl-N-methylethanolamine (rxn30099)